Gilvocarcin biosynthetic gene cluster (DoBISCUIT) (part 2 of 2)

Organism: Streptomyces griseoflavus; strain Gö 3592

- gilOI (Gilvo_00160, AY233211 19891-21393, +): 4a,12b-dehydratase/C-12 hydroxylase. 3.4 other modification
  note: GilOI
  PMID 12822997: The complete gene cluster of the antitumor agent gilvocarcin V and its implication for the biosynthesis of the gilvocarcins. (J Am Chem Soc. , 2003) PMID 15453748: Oxidative rearrangement processes in the biosynthesis of gilvocarcin V. (J Am Chem Soc. , 2004) PMID 17346045: Multi-oxygenase complexes of the gilvocarcin and jadomycin biosyntheses. (J Am Chem Soc. , 2007) PMID 22223167: Enzymatic total synthesis of defucogilvocarcin M and its implications for gilvocarcin biosynthesis. (Angew Chem Int Ed Engl. , 2012) PMID 22465094: Delineation of gilvocarcin, jadomycin, and landomycin pathways through combinatorial biosynthetic enzymology. (Curr Opin Chem Biol. , 2012) Curator's comment: [PMID: 12822997](2003) gilvocarcin(gil) gene cluster同定のためにクローニングされたcos-G9B3をS.lividans TK24に導入すると、wildレベルのgilvocarcins V and M産生あり。よってgilvocarcin生合成のための完全なclusterが含まれている。 cos-G9B3をサブクローニングしてシークエンス。32.9kbpに26ORFsあり。 supporting info. Table 1 GilOI(500aa): FAD-dependent oxygenase 配列解析のみ --- [PMID: 15453748](2004) abstract angucyclinone前駆体のC-5/C-6結合切断を担うmonooxygenasesをコードする2つの遺伝子=gilOI and gilOIV. 18O-labeled precursorsを使った取り込み実験。 gilOI and gilOIV deletion mutant作成、蓄積産物の分離・構造決定。 産物構造とcross-feedingの結果から、この2反応の順番はGilOIV→GilOIと言っているが、feedしている産物が後の論文でshunt産物とされているので実験として微妙? (後の報告でC-5/C-6結合切断はGilOII が担うとされている。) --- [PMID: 17346045](2007) 不活化mutant作成、相補確認。 JadH and JadFはそれぞれGilOI and GilOIVと互換性がある。 multi-oxygenase complexes Jad-F-G-H (on plasmid pJadFGH) または Gil-OI-OII-OIV (on pGilOIOIIOIV)
- gilG (Gilvo_00170, AY233211 21412-21738, +): putative cyclase. angucycline; 3.4 other modification
  note: GilG
  PMID 12822997: The complete gene cluster of the antitumor agent gilvocarcin V and its implication for the biosynthesis of the gilvocarcins. (J Am Chem Soc. , 2003) Curator's comment: gilvocarcin(gil) gene cluster同定のためにクローニングされたcos-G9B3をS.lividans TK24に導入すると、wildレベルのgilvocarcins V and M産生あり。よってgilvocarcin生合成のための完全なclusterが含まれている。 cos-G9B3をサブクローニングしてシークエンス。32.9kbpに26ORFsあり。 supporting info. Table 1 GilG(108aa): Cyclase 配列解析のみ。 minimal PKS genesに隣接しており、PKS associated enzymeのひとつとして述べられている。 Related Reference ACC Q93LY5 PmId PMID 12654660: Engineering anthracycline biosynthesis toward angucyclines. (Antimicrob Agents Chemother. , 2003) Curator's comment: Blast 10th, id62%, 1e-32 Streptomyces sp. PGA64_pgaF Polyketide cyclase PgaF anthracyclineであるnogalamycinの早期生合成遺伝子を含んだgene cassetteへpgaFを追加すると、angucyclinone代謝産物(rabelomycinとその前駆体UWM6)をもたらす。 aclacinomycin生合成での珍しいpropionate starter unitを特定するaknE2 and aknFを使ったcassetteでも新規angucyclinone MM2002が形成されることから、PgaFは基質柔軟性がある。 この論文でのpgaF追加の結果と違って、angucyclineが作れなかったjadI での論文結果も考察しており、tcmJが含まれていることが影響しているのではないかと言っている。 ACC Q9XCV6 NITE Jado_00070 PmId PMID 11520231: Production of aromatic minimal polyketides by the daunorubicin polyketide synthase genes reveals the incompatibility of the heterologous DpsY and JadI cyclases. (J Nat Prod. , 2001) Curator's comment: Blast 13th, id61%, 6e-32 Streptomyces venezuelae_jadI Jadomycin polyketide synthase cyclase -- [PMIDなし]Functional Characterization of the jadI Gene As a Cyclase Forming Angucyclinones. J. Am
- gilA (Gilvo_00180, AY233211 21735-22994, +): polyketide synthase beta-ketoacyl synthase subunit. type II PKS; 1.1 PKS
  note: GilA
  domain order (lower case is inactive): KS
  PMID 12822997: The complete gene cluster of the antitumor agent gilvocarcin V and its implication for the biosynthesis of the gilvocarcins. (J Am Chem Soc. , 2003) PMID 20486694: Enzymatic total synthesis of rabelomycin, an angucycline group antibiotic. (Org Lett. , 2010) Curator's comment: [PMID: 12822997](2003) gilvocarcin(gil) gene cluster同定のためにクローニングされたcos-G9B3をS.lividans TK24に導入すると、wildレベルのgilvocarcins V and M産生あり。よってgilvocarcin生合成のための完全なclusterが含まれている。 cos-G9B3をサブクローニングしてシークエンス。32.9kbpに26ORFsあり。 supporting info. Table 1 GilA(419aa): Ketosynthase KS alpha 配列解析のみ --- [PMID: 20486694](2010) GilAB, RavC, GilP, GilF, RavG, JadD + acetyl-CoA, malonyl-CoAのmixtureでrabelomycinが産生されることを確認。 acetyl-CoA or malonyl-CoAのどちらかが除かれたとき、rabelomycinの産生は完全に廃止された。
- gilB (Gilvo_00190, AY233211 22991-24166, +): polyketide synthase chain length factor subunit. type II PKS; 1.1 PKS
  note: GilB
  domain order (lower case is inactive): CLF
  PMID 12822997: The complete gene cluster of the antitumor agent gilvocarcin V and its implication for the biosynthesis of the gilvocarcins. (J Am Chem Soc. , 2003) PMID 20486694: Enzymatic total synthesis of rabelomycin, an angucycline group antibiotic. (Org Lett. , 2010) Curator's comment: [PMID: 12822997](2003) gilvocarcin(gil) gene cluster同定のためにクローニングされたcos-G9B3をS.lividans TK24に導入すると、wildレベルのgilvocarcins V and M産生あり。よってgilvocarcin生合成のための完全なclusterが含まれている。 cos-G9B3をサブクローニングしてシークエンス。32.9kbpに26ORFsあり。 supporting info. Table 1 GilB(391aa): Ketosynthase KS beta(CLF) 配列解析のみ --- [PMID: 20486694](2010) GilAB, RavC, GilP, GilF, RavG, JadD + acetyl-CoA, malonyl-CoAのmixtureでrabelomycinが産生されることを確認。 acetyl-CoA or malonyl-CoAのどちらかが除かれたとき、rabelomycinの産生は完全に廃止された。
- gilC (Gilvo_00200, AY233211 24182-24451, +): polyketide synthase acyl carrier protein subunit. type II PKS; 1.1 PKS
  note: GilC
  domain order (lower case is inactive): ACP
  PMID 12822997: The complete gene cluster of the antitumor agent gilvocarcin V and its implication for the biosynthesis of the gilvocarcins. (J Am Chem Soc. , 2003) Curator's comment: gilvocarcin(gil) gene cluster同定のためにクローニングされたcos-G9B3をS.lividans TK24に導入すると、wildレベルのgilvocarcins V and M産生あり。よってgilvocarcin生合成のための完全なclusterが含まれている。 cos-G9B3をサブクローニングしてシークエンス。32.9kbpに26ORFsあり。 supporting info. Table 1 GilC(89aa): Acyl carrier protein 配列解析のみ Related Reference ACC Q56165 NITE Jado_00100 PmId PMID 7881555: Cloning and characterization of polyketide synthase genes for jadomycin B biosynthesis in Streptomyces venezuelae ISP5230. (Microbiology. , 1994) PMID 9224566: Iterative type II polyketide synthases, cyclases and ketoreductases exhibit context-dependent behavior in the biosynthesis of linear and angular decapolyketides. (Chem Biol. , 1997) Curator's comment: Blast 2nd, id55%, 6e-17 Streptomyces venezuelae_acp(jadC) Acyl carrier protein -- [PMID:7881555](1994) ORF3(=JadC)は配列解析からtype II PKSのACPであると提唱されている。 ORF2-ORF4領域を含んだplasmidの染色体DNAへの組み込みは、jadomycin B産生を激しく抑制したが、成長や胞子色素沈着には影響なし。 -- [PMID: 9224566](1997) minimal PKS + KR + CYCをjadomycin, daunorubicin, tetracenomycinのgenesで構成し、そのplasmid発現株での産物を解析。 jadCもACPとして使用されている。
- gilF (Gilvo_00210, AY233211 24448-25227, +): putative polyketide C-9 ketoreductase. 3.3 modification reduction
  note: GilF
  PMID 12822997: The complete gene cluster of the antitumor agent gilvocarcin V and its implication for the biosynthesis of the gilvocarcins. (J Am Chem Soc. , 2003) Curator's comment: gilvocarcin(gil) gene cluster同定のためにクローニングされたcos-G9B3をS.lividans TK24に導入すると、wildレベルのgilvocarcins V and M産生あり。よってgilvocarcin生合成のための完全なclusterが含まれている。 cos-G9B3をサブクローニングしてシークエンス。32.9kbpに26ORFsあり。 supporting info. Table 1 GilF(256aa): C-9 ketoreductase 配列解析のみ Related Reference ACC Q8VWB5 PmId PMID 8157619: Nucleotide sequence of the aknA region of the aklavinone biosynthetic gene cluster of Streptomyces galilaeus. (J Bacteriol. , 1994) Curator's comment: Blast 14th, id65%, 2e-85 Streptomyces galilaeus(3AR-33)_aknA AknA 2-hydroxyaklavinone(polyketide C9の位置にOH基が残っているaklavinone)を産生するS. galilaeus ANR-58では、aknAの配列に変更がある。 ACC Q56166 NITE Jado_00110 PmId PMID 7881555: Cloning and characterization of polyketide synthase genes for jadomycin B biosynthesis in Streptomyces venezuelae ISP5230. (Microbiology. , 1994) PMID 9224566: Iterative type II polyketide synthases, cyclases and ketoreductases exhibit context-dependent behavior in the biosynthesis of linear and angular decapolyketides. (Chem Biol. , 1997) Curator's comment: Blast 28th, id61%, 1e-82 Streptomyces venezuelae_ORF5(jadE) Ketoreductase -- [PMID:7881555](1994) ORF5(=jadEに相当)は配列解析からketoreductaseであると提唱されている。 ORF2-ORF4領域(ORF5も含まれる)を含んだplasmidの染色体DNAへの組み込みは、jadomycin B産生を激しく抑制したが、成長や胞子色素沈着には影響なし。 -- [PMID: 9224566](1997) minimal PKS + KR + CYCをjadomycin,
- gilK (Gilvo_00220, AY233211 25240-26190, +): putative cyclase/dehydratase. 1st ring; 3.4 other modification
  note: GilK
  PMID 12822997: The complete gene cluster of the antitumor agent gilvocarcin V and its implication for the biosynthesis of the gilvocarcins. (J Am Chem Soc. , 2003) Curator's comment: gilvocarcin(gil) gene cluster同定のためにクローニングされたcos-G9B3をS.lividans TK24に導入すると、wildレベルのgilvocarcins V and M産生あり。よってgilvocarcin生合成のための完全なclusterが含まれている。 cos-G9B3をサブクローニングしてシークエンス。32.9kbpに26ORFsあり。 supporting info. Table 1 GilK(316aa): Cyclase/Dehydratase 配列解析のみ Related Reference ACC Q54221 NITE Griseu_00050 PmId PMID 8169211: Cloning, sequencing, and analysis of the griseusin polyketide synthase gene cluster from Streptomyces griseus. (J Bacteriol. , 1994) PMID 9195917: Domain analysis of the molecular recognition features of aromatic polyketide synthase subunits. (J Biol Chem. , 1997) PMID 10467128: Heterologous expression, purification, reconstitution and kinetic analysis of an extended type II polyketide synthase. (Chem Biol. , 1999) Curator's comment: Blast 14th, id42%, 2e-60 Streptomyces griseus Putative cyclase/dehydrase --- [PMID: 8169211](1994) griseusin PKS gene clusterの報告。 ORF4 for a cyclase-dehydrase actVII領域との比較によりcyclaseと推定される。 act PKS genesに対応しているORF1-ORF4までの5ORFsを2回組み換えしてermEにすると、griseucinA, Bを産生しない。 -- [PMID: 9195917](1997) TcmN-N末monodomain ARO/CYCとdidomain ARO/CYCsとの組み合わせで産物解析。 monodomain ARO/CYCsは配列はとても似ているのに、didomain ARO/CYCsのN末domainの代わりをできない。 didomain actinorhodin or griseusin ARO/CYCは、N末domainもC末domainも、それぞれ単独発現ではaromatase活性がない。 gris ARO/CYCのC末domainはaromtase活性がない状況で発現されたときtetra
- gilOIV (Gilvo_00230, AY233211 26199-27554, +): putative 2,3-dehydratase. 3.4 other modification
  note: GilOIV
  PMID 12822997: The complete gene cluster of the antitumor agent gilvocarcin V and its implication for the biosynthesis of the gilvocarcins. (J Am Chem Soc. , 2003) PMID 15453748: Oxidative rearrangement processes in the biosynthesis of gilvocarcin V. (J Am Chem Soc. , 2004) PMID 17346045: Multi-oxygenase complexes of the gilvocarcin and jadomycin biosyntheses. (J Am Chem Soc. , 2007) Curator's comment: [PMID: 12822997](2003) cos-G9B3をサブクローニングしてシークエンス。32.9kbpに26ORFsあり。 supporting info. Table 1 GilOIV(451aa): FAD-dependent oxygenase 配列解析のみ --- 同じ著者らの続報あり。 -- [PMID: 15453748](2004) abstract angucyclinone前駆体のC-5/C-6結合切断を担うmonooxygenasesをコードする2つの遺伝子=gilOI and gilOIV. 18O-labeled precursorsを使った取り込み実験。 gilOI and gilOIV deletion mutant作成、蓄積産物の分離・構造決定。 産物構造とcross-feedingの結果から、この2反応の順番はGilOIV→GilOIと言っているが、feedしている産物が後の論文でshunt産物とされているので実験として微妙? -- [PMID: 17346045](2007) 不活化mutant作成、相補確認。 JadH and JadFはそれぞれGilOI and GilOIVと互換性がある。 multi-oxygenase complexes Jad-F-G-H (on plasmid pJadFGH) または Gil-OI-OII-OIV (on pGilOIOIIOIV)は、UWM6からjadomycin Aを合成できるが、gilvocarcinsの典型的な骨格を再構築できない。 よってgilvocarcin生合成経路では、multi-enzyme complexに必要なまだ同定されていない酵素がある(gilN, gilL, gilV, and gilMが候補)。 Related Reference ACC Q5U915 NITE Jado_00130 PmId PMID 15817470: Functional analyses of oxygenases in jadomycin biosynthesis and identification of JadH as a bifunctional oxygenase/dehydrase. (J Biol Chem. , 2005) PMID 15776503: The oxidative ring cleavage in jadomycin biosynthesis: a multistep oxygenation cascade in a bio
- gilP (Gilvo_00240, AY233211 27551-28483, +): polyketide synthase acyltransferase subunit malonyl-CoA--acyl carrier protein transacylase. type II PKS malonyl-CoA acetyl-CoA; 1.1 PKS
  note: GilP
  domain order (lower case is inactive): AT
  PMID 12822997: The complete gene cluster of the antitumor agent gilvocarcin V and its implication for the biosynthesis of the gilvocarcins. (J Am Chem Soc. , 2003) PMID 20617244: Delineating the earliest steps of gilvocarcin biosynthesis: role of GilP and GilQ in starter unit specificity. (Org Biomol Chem. , 2010) PMID 20486694: Enzymatic total synthesis of rabelomycin, an angucycline group antibiotic. (Org Lett. , 2010) Curator's comment: [PMID: 12822997](2003) gilvocarcin(gil) gene cluster同定のためにクローニングされたcos-G9B3をS.lividans TK24に導入すると、wildレベルのgilvocarcins V and M産生あり。よってgilvocarcin生合成のための完全なclusterが含まれている。 cos-G9B3をサブクローニングしてシークエンス。32.9kbpに26ORFsあり。 supporting info. Table 1 GilP(310aa): Malonyl CoA-acyl carrier protein transacylase 配列解析のみ -- [PMID: 20617244](2010) GilP, GilQについて検討。 >in vivo実験 GilP不活化mutantの産物蓄積はwildと変わりない。 >in vitro実験 E.coliでGilP, GilQ, RavC(ACPであるGilCがうまく得られなかったので代替), Svp(RavCをapo→holoにするPPTase)を発現、精製。 14C-acyl-CoAsとの特異的活性を測定。 GilPは、malonyl-CoA > methylmalonyl-CoA > propionyl-CoA > acetyl-CoA GilQは、propionyl-CoA > malonyl-CoA > acetyl-CoA = methylmalonyl-CoA >配列解析から予測されたactive siteの検討 GilP(S90A)は14C-malonyl-CoA、GilQ(S111A)は14C-propionyl-CoAをロードできない。 RavC(S39A)も14C-malonyl-CoAのロードが抑制された。 gilvocarcin minimal PKS + GilPは、malonyl-CoA and acetyl-CoAの両方が存在していないとacetate primed gilvocarcin M(GM)の中間体を産生可能という報告あり(ref28=PMID: 20486694)。 また、decarboxylationに必要な残基がgil KS-beta_GilBで置換されている。 よってGilPは直接holo-ACPへacetyl-CoAを取り込むと考えられる。 GMはminor産物であり、GilPの主な役割は伸長units malonyl-
- gilQ (Gilvo_00250, AY233211 28500-29519, +): polyketide synthase acyltransferase subunit. type II PKS propionyl-CoA; 1.1 PKS
  note: GilQ
  domain order (lower case is inactive): AT
  PMID 12822997: The complete gene cluster of the antitumor agent gilvocarcin V and its implication for the biosynthesis of the gilvocarcins. (J Am Chem Soc. , 2003) PMID 20617244: Delineating the earliest steps of gilvocarcin biosynthesis: role of GilP and GilQ in starter unit specificity. (Org Biomol Chem. , 2010) Curator's comment: [PMID: 12822997](2003) gilvocarcin(gil) gene cluster同定のためにクローニングされたcos-G9B3をS.lividans TK24に導入すると、wildレベルのgilvocarcins V and M産生あり。よってgilvocarcin生合成のための完全なclusterが含まれている。 cos-G9B3をサブクローニングしてシークエンス。32.9kbpに26ORFsあり。 supporting info. Table 1 GilQ(343aa): Acyltransfearse 配列解析のみ。 GilQは、DXRやenterocinのようなacetate以外をstarter unitとする芳香族polyketides産生株に見られるAT proteinに似ているので、starter unitの選択で役割を果たすかもしれない。 (gilvocarcin V産生のためのpropionate vs. gilvocarcin M産生のためのacetate) -- [PMID: 20617244](2010) GilP, GilQについて検討。 GilQは、gilvocarcin V(GV)のtype II PKS starter unitであるpropionyl-CoAを特異的に取り込むacyltransferaseであることが実験で確認されている。 このacyltransferaseはgilvocarcins生合成経路における律速酵素である。 >in vivo実験 GilP不活化mutantの産物蓄積はwildと変わりない。 GilQ不活化mutantでは、GV産生低下、GM産生増加。 GilQ過剰産生株はGV産生増加、GM産生低下。 GVのstarterはpropionate、GMのstarterはacetateであることから、GilQはpropionate starter unitの選択に関与。 また、GilQ過剰産生株ではgilvocarcinsの全体的な産生増加がみられることから、律速酵素であると考えられる。 >in vitro実験 E.coliでGilP, GilQ, RavC(ACPであるGilCがうまく得られなかったので代替), Svp(RavCをapo→holoにするPPTase)を発現、精製。 14C-acyl-CoAsとの特異的活性を測定。 GilPは、malonyl-CoA > methylmalonyl-CoA > propionyl-CoA > acetyl-CoA GilQは、propionyl-CoA > malonyl-CoA > acetyl-CoA = methylmalonyl-CoA >配列解析から予測
- gilT (Gilvo_00260, AY233211 30205-32241, +): hypothetical protein. 5.4 hypothetical protein
  note: GilT
  PMID 12822997: The complete gene cluster of the antitumor agent gilvocarcin V and its implication for the biosynthesis of the gilvocarcins. (J Am Chem Soc. , 2003) Curator's comment: gilvocarcin(gil) gene cluster同定のためにクローニングされたcos-G9B3をS.lividans TK24に導入すると、wildレベルのgilvocarcins V and M産生あり。よってgilvocarcin生合成のための完全なclusterが含まれている。 cos-G9B3をサブクローニングしてシークエンス。32.9kbpに26ORFsあり。 supporting info. Table 1 GilT(678aa): Regulator 配列解析のみ
- gilU (Gilvo_00270, AY233211 32447-33394, +): putative NDP-hexose C-4 ketoreductase. D-fucofuranose; 2.3 modification addition of sugar moiety

PKS Type: TypeII
Starter Unit: Gilvocarcin M: acetyl-CoA, Gilvocarcin V: propionyl-CoA
Chain Length: 10
Sugar Unit: D-fucofuranose
Classification: Angucycline
Activity: Antibacterial, Antitumor, Antiviral
Composition: Gilvocarcin E: C27H28O9, Gilvocarcin M: C26H26O9, Gilvocarcin V: C27H26O9, Gilvocarcin

References
The complete gene cluster of the antitumor agent gilvocarcin V and its implication for the biosynthesis of the gilvocarcins. Fischer C, Lipata F, Rohr J. J Am Chem Soc. 125 (2003) 7818-9, PMID 12822997
Oxidative rearrangement processes in the biosynthesis of gilvocarcin V. Liu T, Fischer C, Beninga C, Rohr J. J Am Chem Soc. 126 (2004) 12262-3, PMID 15453748
Inactivation of gilGT, encoding a C-glycosyltransferase, and gilOIII, encoding a P450 enzyme, allows the details of the late biosynthetic pathway to gilvocarcin V to be delineated. Liu T, Kharel MK, Fischer C, McCormick A, Rohr J. Chembiochem. 7 (2006) 1070-7, PMID 16795121
Multi-oxygenase complexes of the gilvocarcin and jadomycin biosyntheses. Kharel MK, Zhu L, Liu T, Rohr J. J Am Chem Soc. 129 (2007) 3780-1, PMID 17346045
Inactivation of the ketoreductase gilU gene of the gilvocarcin biosynthetic gene cluster yields new analogues with partly improved biological activity. Liu T, Kharel MK, Zhu L, Bright SA, Mattingly C, Adams VR, Rohr J. Chembiochem. 10 (2009) 278-86, PMID 19067453
GilR, an unusual lactone-forming enzyme involved in gilvocarcin biosynthesis. Kharel MK, Pahari P, Lian H, Rohr J. Chembiochem. 10 (2009) 1305-8, PMID 19388008
Enzymatic total synthesis of rabelomycin, an angucycline group antibiotic. Kharel MK, Pahari P, Lian H, Rohr J. Org Lett. 12 (2010) 2814-7, PMID 20486694
Delineating the earliest steps of gilvocarcin biosynthesis: role of GilP and GilQ in starter unit specificity. Shepherd MD, Kharel MK, Zhu LL, van Lanen SG, Rohr J. Org Biomol Chem. 8 (2010) 3851-6, PMID 20617244
Engineered biosynthesis of gilvocarcin analogues with altered deoxyhexopyranose moieties. Shepherd MD, Liu T, Mendez C, Salas JA, Rohr J. Appl Environ Microbiol. 77 (2011) 435-41, PMID 21075894
The crystal structure and mechanism of an unusual oxidoreductase, GilR, involved in gilvocarcin V biosynthesis. Noinaj N, Bosserman MA, Schickli MA, Piszczek G, Kharel MK, Pahari P, Buchanan SK, Rohr J. J Biol Chem. 286 (2011) 23533-43, PMID 21561854
Enzymatic total synthesis of defucogilvocarcin M and its implications for gilvocarcin biosynthesis. Pahari P, Kharel MK, Shepherd MD, van Lanen SG, Rohr J. Angew Chem Int Ed Engl. 51 (2012) 1216-20, PMID 22223167
Delineation of gilvocarcin, jadomycin, and landomycin pathways through combinatorial biosynthetic enzymology. Kharel MK, Rohr J. Curr Opin Chem Biol. 16 (2012) 150-61, PMID 22465094
Roles of the synergistic reductive O-methyltransferase GilM and of O-methyltransferase GilMT in the gilvocarcin biosynthetic pathway. Tibrewal N, Downey TE, Van Lanen SG, Ul Sharif E, O'Doherty GA, Rohr J. J Am Chem Soc. 134 (2012) 12402-5, PMID 22800463
Baeyer-Villiger C-C bond cleavage reaction in gilvocarcin and jadomycin biosynthesis. Tibrewal N, Pahari P, Wang G, Kharel MK, Morris C, Downey T, Hou Y, Bugni TS, Rohr J. J Am Chem Soc. 134 (2012) 18181-4, PMID 23102024